MNXR187629: reaction in the MetaNetX namespace

Reaction: omega-hydroxy-15-methyl-hexadecanoate + 2 Oxidized-ferredoxins + H2O = 2 H(+) + 15-methylhexadecanoate + 2 Reduced-ferredoxins + O2
Mass and charge balanced.

The same reaction in each source database:
- ModelSEED rxn47777: O2 + 2 H+ + 2 Reduced-ferredoxins + 15-methyl-hexadecanoate = H2O + 2 Oxidized-ferredoxins + 16-hydroxy-15-methyl-hexadecanoate
